MNXR137488: Cyclopropylation-1-for-methoxy-meroacid-1

Reaction: cis-37-C58oyl-ACP (MNXM11000) + S-adenosyl-L-methionine (MNXM1363767) = S-adenosyl-L-homocysteine (MNXM1102167) + cis-cyclopropane-methoxy-meroacid-1-ACP (MNXM11067)
Not balanced or not checked.

The same reaction in each source database:
- ModelSEED rxn13444 (Cyclopropylation-1-for-methoxy-meroacid-1; CY1MMER1): S-Adenosyl-L-methionine + cis-37-C58oyl-ACP = S-Adenosyl-homocysteine + H+ + cis-cyclopropane-methoxy-meroacid-1-ACP
